Reaction: trans,trans-Farnesyl diphosphate <-> Diphosphate + gamma-Humulene (SABIO-RK)

Abies grandis: gamma-humulene synthase (EC 4.2.3.56), ag5 (O64405). Source: Sesquiterpene synthases from grand fir (Abies grandis). Comparison of constitutive and wound-induced activities, and cDNA isolation, characterization, and bacterial expression of delta-selinene synthase and gamma-humulene synthase (PMID 9442047).
  - trans,trans-Farnesyl diphosphate => Diphosphate + gamma-Humulene; tissue stem; cofactor Mg2+; recombinant; pH 7.3, 31 °C; Km(trans,trans-Farnesyl diphosphate) 4.5e-06 M
  - trans,trans-Farnesyl diphosphate => gamma-Humulene + Diphosphate; tissue stem; cofactor Mg2+; recombinant; pH 7.3, 31 °C; Km(Mg2+) 0.000125 M
  - trans,trans-Farnesyl diphosphate => Diphosphate + gamma-Humulene; tissue stem; cofactor Mn2+; recombinant; pH 7.3, 31 °C; Km(Mn2+) 2.5e-05 M